Pathway: pyridoxal 5'-phosphate biosynthesis
Organism: Streptococcus pneumoniae serotype 19F (strain G54)

Class: Cofactor biosynthesis

Member: Pyridoxal 5'-phosphate synthase subunit PdxS, gene pdxS (SPG_1394), UniProt B5E5W1, EC 4.3.3.6
  aldehydo-D-ribose 5-phosphate + D-glyceraldehyde 3-phosphate + L-glutamine = pyridoxal 5'-phosphate + L-glutamate + phosphate + 3 H2O + H(+) [RHEA:31507]
  Evidence for the pathway: by sequence model
Member: Pyridoxal 5'-phosphate synthase subunit PdxT, gene pdxT (SPG_1393), UniProt B5E5W0, EC 4.3.3.6, 3.5.1.2
  aldehydo-D-ribose 5-phosphate + D-glyceraldehyde 3-phosphate + L-glutamine = pyridoxal 5'-phosphate + L-glutamate + phosphate + 3 H2O + H(+) [RHEA:31507]
  L-glutamine + H2O = L-glutamate + NH4(+) [RHEA:15889]
  Evidence for the pathway: by sequence model
